Regulon: CzrA regulon
Organism: Clostridium butyricum 5521
Source: RegPrecise 3
Regulator type: Transcription factor
Regulation mode: repressor
Size: 2 genes in 1 operons
Method: comparative genomics reconstruction; positions are relative to the first gene's start codon
Biological process: Zinc resistance; Nickel resistance; Copper resistance; Cobalt resistance; Cadmium resistance
Effector: Zinc ion, (Zn2+); Silver ion, (Ag+); Nickel ion, (Ni2+); Copper ion, (Cu2+); Cobalt ion, (Co2+); Cadmium, ion (Cd2+)
Regulator family: ArsR
Regulator locus tag: CBY_3037
Regulog: CzrA - Clostridia-1

Regulated operons:
Operon czrA-cadA
  Site: CATATGAACAGATGCTCATATG at -41 (score 7.1)
  czrA (CBY_3037): Transcriptional repressor of multiple metal-sensing, ArsR family
  cadA (CBY_3038): Cadmium-transporting ATPase (EC 3.6.3.3)
